Pathway: iron-sulfur cluster biosynthesis
Organism: Acinetobacter baumannii (strain AYE)

Class: Cofactor biosynthesis

Member: Cysteine desulfurase IscS, gene iscS (ABAYE2021), UniProt B0VD51, EC 2.8.1.7
  (sulfur carrier)-H + L-cysteine = (sulfur carrier)-SH + L-alanine [RHEA:43892]
  Cofactors: pyridoxal 5'-phosphate
  Location: Cytoplasm
  Evidence for the pathway: by sequence model
